# ITGB2
Organism: Homo sapiens
Protein name: Integrin beta-2

Ligands in cell-cell communication lists:
- VCAM1 (Vascular cell adhesion protein 1): listed by CellTalkDB, Cellinker (via LIANA), ConnectomeDB2025, EMBRACE (via LIANA), HPMR (via LIANA), LRdb, NicheNet v1, NicheNet v2, OmniPath ligrecextra, Ramilowski 2015, Raredon 2019, connectomeDB2020, iTALK; secreted ligand; literature supported; stimulation; Cell-cell adhesion; PMID 10438935
- C3 (Complement C3): listed by CellTalkDB, ConnectomeDB2025, EMBRACE (via LIANA), HPMR (via LIANA), LRdb, NicheNet v1, NicheNet v2, OmniPath ligrecextra, Ramilowski 2015, Raredon 2019, connectomeDB2020, iTALK; secreted ligand; literature supported; stimulation; Complement; PMID 26293614, 4062888, 7679388
- ICAM1 (Intercellular adhesion molecule 1): listed by CellTalkDB, ConnectomeDB2025, EMBRACE (via LIANA), HPMR (via LIANA), LRdb, NicheNet v1, NicheNet v2, OmniPath ligrecextra, Ramilowski 2015, Raredon 2019, connectomeDB2020, iTALK; plasma membrane ligand; literature supported; stimulation; Cell-cell adhesion; PMID 14507735, 4062888, 7642561, 11279101, 11353828, 15728350, 16252253, 22996336, 9780171, 20187292, 16189514, 12208882, 10352278, 16354667
- ICAM5 (Intercellular adhesion molecule 5): listed by CellTalkDB, Cellinker (via LIANA), ConnectomeDB2025, EMBRACE (via LIANA), LIANA consensus, LRdb, NicheNet v1, NicheNet v2, OmniPath ligrecextra, Ramilowski 2015, connectomeDB2020, iTALK; plasma membrane ligand; literature supported; stimulation; PMID 10741396, 8995416
- HP (Haptoglobin): listed by CellTalkDB, Cellinker (via LIANA), ConnectomeDB2025, EMBRACE (via LIANA), LIANA consensus, LRdb, NicheNet v2, OmniPath ligrecextra, Ramilowski 2015, connectomeDB2020, iTALK; secreted ligand; literature supported; PMID 11967116, 8786317
- ICAM4 (Intercellular adhesion molecule 4): listed by CellTalkDB, Cellinker (via LIANA), ConnectomeDB2025, LIANA consensus, LRdb, NicheNet v1, NicheNet v2, OmniPath ligrecextra, Ramilowski 2015, connectomeDB2020, iTALK; plasma membrane ligand; literature supported; stimulation; PMID 15355350, 12694184, 10846180, 16985175, 16189514
- KNG1 (Kininogen-1): listed by CellTalkDB, Cellinker (via LIANA), ConnectomeDB2025, LIANA consensus, LRdb, NicheNet v1, NicheNet v2, OmniPath ligrecextra, Ramilowski 2015, connectomeDB2020, iTALK; secreted ligand; literature supported; predicted; PMID 10845911
- FGA (Fibrinogen alpha chain): listed by CellTalkDB, Cellinker (via LIANA), ConnectomeDB2025, LRdb, NicheNet v1, NicheNet v2, OmniPath ligrecextra, Ramilowski 2015, connectomeDB2020, iTALK; secreted ligand; literature supported; stimulation; PMID 4062888, 11588042, 1671533
- ICAM2 (Intercellular adhesion molecule 2): listed by CellTalkDB, ConnectomeDB2025, EMBRACE (via LIANA), LRdb, NicheNet v1, NicheNet v2, OmniPath ligrecextra, Ramilowski 2015, connectomeDB2020, iTALK; plasma membrane ligand; literature supported; stimulation; PMID 15023143, 9786897, 11353828, 15728350, 16189514
- ICAM3 (Intercellular adhesion molecule 3): listed by CellTalkDB, Cellinker (via LIANA), ConnectomeDB2025, LRdb, NicheNet v1, NicheNet v2, OmniPath ligrecextra, Ramilowski 2015, connectomeDB2020, iTALK; plasma membrane ligand; literature supported; stimulation; PMID 15728350, 11353828, 7822326, 7905020
- SPON2 (Spondin-2): listed by CellTalkDB, ConnectomeDB2025, EMBRACE (via LIANA), LIANA consensus, LRdb, NicheNet v2, OmniPath ligrecextra, Ramilowski 2015, connectomeDB2020, iTALK; secreted ligand; inferred from the human pair; putative; PMID 32196115, 30869196, 16105980
- APOB (Apolipoprotein B-100): listed by CellTalkDB, EMBRACE (via LIANA), LIANA consensus, LRdb, NicheNet v2, OmniPath ligrecextra, Ramilowski 2015, iTALK; putative; PMID 32196115
- CCN1 (CCN family member 1): listed by CellTalkDB, Cellinker (via LIANA), ConnectomeDB2025, EMBRACE (via LIANA), LIANA consensus, NicheNet v2, OmniPath ligrecextra, connectomeDB2020; secreted ligand; inferred from the human pair; stimulation; PMID 12036876, 12736251
- CCN2 (CCN family member 2): listed by CellTalkDB, Cellinker (via LIANA), ConnectomeDB2025, EMBRACE (via LIANA), LIANA consensus, NicheNet v2, OmniPath ligrecextra, connectomeDB2020; secreted ligand; stimulation; PMID 12736251, 12036876
- F10 (Coagulation factor X): listed by CellTalkDB, ConnectomeDB2025, EMBRACE (via LIANA), LRdb, NicheNet v2, OmniPath ligrecextra, Ramilowski 2015, iTALK; putative; PMID 15350525, 2835359
- FGG (Fibrinogen gamma chain): listed by CellTalkDB, ConnectomeDB2025, LRdb, NicheNet v2, OmniPath ligrecextra, Ramilowski 2015, connectomeDB2020, iTALK; secreted ligand; literature supported; PMID 16601240
- LPA (Apolipoprotein(a)): listed by CellTalkDB, ConnectomeDB2025, LIANA consensus, LRdb, NicheNet v2, OmniPath ligrecextra, Ramilowski 2015, iTALK; putative; PMID 16403785
- CD40LG (CD40 ligand): listed by CellTalkDB, ConnectomeDB2025, LRdb, NicheNet v2, OmniPath ligrecextra, Ramilowski 2015, iTALK; putative; checkpoint; PMID 24652469, 17372166, 22461623
- FGB (Fibrinogen beta chain): listed by CellTalkDB, LRdb, NicheNet v2, OmniPath ligrecextra, Ramilowski 2015, connectomeDB2020, iTALK; secreted ligand; literature supported; PMID 16601240
- MMP9 (Matrix metalloproteinase-9): listed by CellTalkDB, EMBRACE (via LIANA), LRdb, NicheNet v2, OmniPath ligrecextra, Ramilowski 2015, iTALK; putative; PMID 32196115
- PLAT (Tissue-type plasminogen activator): listed by CellTalkDB, EMBRACE (via LIANA), LRdb, NicheNet v2, OmniPath ligrecextra, Ramilowski 2015, iTALK; putative; PMID 32196115
- PLG (Plasminogen): listed by CellTalkDB, EMBRACE (via LIANA), LIANA consensus, LRdb, OmniPath ligrecextra, Ramilowski 2015, iTALK; putative; PMID 32196115
- JAM3 (Junctional adhesion molecule C): listed by CellTalkDB, ConnectomeDB2025, LRdb, NicheNet v1, NicheNet v2, OmniPath ligrecextra; PMID 15194813, 12208882, 15485832, 16093349
- PLAU (Urokinase-type plasminogen activator): listed by CellTalkDB, EMBRACE (via LIANA), LRdb, OmniPath ligrecextra, Ramilowski 2015, iTALK; putative; PMID 32196115
- PROC (Vitamin K-dependent protein C): listed by CellTalkDB, LRdb, NicheNet v2, OmniPath ligrecextra, Ramilowski 2015, iTALK; putative; PMID 28408624
- SELPLG (P-selectin glycoprotein ligand 1): listed by CellTalkDB, LIANA consensus, LRdb, OmniPath ligrecextra, Ramilowski 2015, iTALK; putative; PMID 22996336
- CTGF: listed by LRdb, NicheNet v1, Ramilowski 2015, Raredon 2019, iTALK; literature supported; growth factor; Matrix (assorted); PMID 12736251
- CYR61: listed by LRdb, NicheNet v1, Ramilowski 2015, Raredon 2019, iTALK; literature supported; Matrix (assorted); PMID 12036876
- CD14 (Monocyte differentiation antigen CD14): listed by CellTalkDB, LIANA consensus, LRdb, OmniPath ligrecextra; PMID 32196115, 16189514, 11745332
- F11R (Junctional adhesion molecule A): listed by ConnectomeDB2025, NicheNet v1, NicheNet v2; PMID 11812992, 15528364
- S100A8 (Protein S100-A8): listed by CellTalkDB, LIANA consensus, NicheNet v2; PMID 9570563
- S100A9 (Protein S100-A9): listed by CellTalkDB, LIANA consensus, NicheNet v2; PMID 9570563
- ESM1 (Endothelial cell-specific molecule 1): listed by NicheNet v2, Qiao 2014
- FCER2 (Low affinity immunoglobulin epsilon Fc receptor): listed by ConnectomeDB2025, NicheNet v2; PMID 7621072
- GP1BA (Platelet glycoprotein Ib alpha chain): listed by ConnectomeDB2025, NicheNet v2; PMID 14530377
- GP5 (Platelet glycoprotein V): listed by Cellinker (via LIANA), NicheNet v2
- THY1 (Thy-1 membrane glycoprotein): listed by ConnectomeDB2025, NicheNet v2; most lists have ligand and receptor the other way round; PMID 15004192, 15850796
- CD226 (CD226 antigen): listed by NicheNet v1; most lists have ligand and receptor the other way round; predicted
- CD82 (CD82 antigen): listed by NicheNet v2
- CFH (Complement factor H): listed by ConnectomeDB2025; PMID 9558116
- CX3CL1 (Fractalkine): listed by NicheNet v1; predicted
- Calcium: listed by MetaLinksDB; metabolite binding; score 815
- Chloride ion: listed by MetaLinksDB; metabolite binding; score 800
- D-Mannose: listed by MetaLinksDB; metabolite binding; score 800
- EDIL3 (EGF-like repeat and discoidin I-like domain-containing protein 3): listed by ConnectomeDB2025; PMID 22447028
- GP1BB (Platelet glycoprotein Ib beta chain): listed by Cellinker (via LIANA)
- GP9 (Platelet glycoprotein IX): listed by Cellinker (via LIANA)
- Glycerol: listed by MetaLinksDB; metabolite binding; score 800
- ISG15 (Ubiquitin-like protein ISG15): listed by ConnectomeDB2025; PMID 29100055
- MDK (Midkine): listed by Baccin 2019 (via LIANA)
- PTN (Pleiotrophin): listed by ConnectomeDB2025; PMID 28939773
- Simvastatin: listed by MetaLinksDB; metabolite binding; score 800
- Sodium: listed by MetaLinksDB; metabolite binding; score 800